A drug

## Properties
  Formula: C15H21NO2. HCl
  Exact mass: 283.1339
  Mol weight: 283.79

## Efficacy
  Analgesic

## Targets
  OPRM1
  OPRK1
  OPRD1

## Pathways of the targets
  Neuroactive ligand-receptor interaction (hsa04080)

## Class
  Analgesic
  DG01984  Opioid analgesics

Name of this drug: Ketobemidone hydrochloride
KEGG drug D08101
Also called: Ketogan (TN)

## Classification
  Anatomical Therapeutic Chemical (ATC) classification > N NERVOUS SYSTEM > N02 ANALGESICS > N02A OPIOIDS > N02AB Phenylpiperidine derivatives > N02AB01 Ketobemidone
  Drug groups > Analgesic > DG01984  Opioid analgesics > DG00815  Ketobemidone
  Target-based classification of drugs > G Protein-coupled receptors > Rhodopsin family > Opioid > OPRM1
  Target-based classification of drugs > G Protein-coupled receptors > Rhodopsin family > Opioid > OPRK1
  Target-based classification of drugs > G Protein-coupled receptors > Rhodopsin family > Opioid > OPRD1

## Comment
  Phenylpiperidine derivative
  ATC code: N02AB01
  Chemical structure group: DG00815

## Cross-references
  CAS: 5965-49-1
  PubChem: 96024791
  LigandBox: D08101
  J-GLOBAL: J231.203D
